# References for The Chloroplast Maltose Exporter (MEX) Family (TC 2.A.84)

Niittylä, T., G. Messerli, M. Trevisan, J. Chen, A.M. Smith, and S.C. Zeeman. (2004). A previously unknown maltose transporter essential for starch degradation in leaves. Science 303: 87-89.
Reidel, E.J., R. Turgeon, and L. Cheng. (2008). A maltose transporter from apple is expressed in source and sink tissues and complements the Arabidopsis maltose export-defective mutant. Plant Cell Physiol. 49: 1607-1613.